Midecamycin (JP18/INN)
KEGG drug D01339
Also called: Medemycin (TN)

[Properties]
Formula: C41H67NO15
Exact mass: 813.4511
Mol weight: 813.97
Source: Streptomyces mycarofaciens

[Efficacy]
Antibacterial, Protein biosynthesis inhibitor

[Targets]
50S ribosomal subunit

[Pathways of the targets]
Ribosome (ko03010)

[Interactions]
CYP inhibition: CYP3A4

[Class]
Antibacterial
DG01551  Macrolide antibiotic
DG01876  16-Membered ring macrolide antibiotic
Metabolizing enzyme inhibitor
DG02852  CYP3A/CYP3A4 inhibitor
DG01522  CYP3A4 inhibitor

[Classification]
Anatomical Therapeutic Chemical (ATC) classification > J ANTIINFECTIVES FOR SYSTEMIC USE > J01 ANTIBACTERIALS FOR SYSTEMIC USE > J01F MACROLIDES, LINCOSAMIDES AND STREPTOGRAMINS > J01FA Macrolides > J01FA03 Midecamycin
Drug groups > Antibacterial > DG01551  Macrolide antibiotic > DG01876  16-Membered ring macrolide antibiotic > DG01903  Midecamycin
Drug groups > Metabolizing enzyme inhibitor > DG02852  CYP3A/CYP3A4 inhibitor > DG01522  CYP3A4 inhibitor > DG01903  Midecamycin
Antimicrobials > Antibacterials > Protein biosynthesis inhibitor > Macrolide
Drugs listed in the Japanese Pharmacopoeia > Chemicals
Drug metabolizing enzymes and transporters [br08309.html] > Drug metabolizing enzymes

[Comment]
ATC code: J01FA03
Chemical structure group: DG01903

[Cross-references]
CAS: 35457-80-8
PubChem: 7848402
ChEBI: 31845
LigandBox: D01339
NIKKAJI: J3.497E
